RPN5 (SGD:S000002306)
Organism: Saccharomyces cerevisiae S288C
Type: Gene Ontology causal activity model

Annotated activities:
- RPN5 acts in protein deneddylation [PMID 21289098]
- RPN5 has protein binding; input PCA1 [PMID 27226596]
Other statements:
- RPN5 (located in proteasome storage granule) [PMID 18504300]
- RPN5 (part of COP9 signalosome) [PMID 21289098]
- RPN5 (part of proteasome complex) [PMID 21289098]
- RPN5 (part of proteasome regulatory particle, lid subcomplex) [PMID 11742986]